# 6-Methylaminopurine
KEGG compound C08434
Also called: N6-Methyladenine

[Properties]
* Formula: C6H7N5
* Exact mass: 149.0701
* Mol weight: 149.1533

[Cross-references]
* CAS: 443-72-1
* PubChem: 10629
* ChEBI: 28871
* PDB-CCD: N6M[PDBj]
* NIKKAJI: J128.125I
